Tomopenem (USAN/INN)
KEGG drug D09022

[Properties]
  Formula: C23H35N7O6S
  Exact mass: 537.2370
  Mol weight: 537.63

[Efficacy]
  Antibacterial, Cell wall biosynthesis inhibitor

[Targets]
  penicillin binding protein

[Pathways of the targets]
  Peptidoglycan biosynthesis (ko00550)

[Class]
  Antibacterial
  DG01710  beta-Lactam antibiotic
  DG01713  Penicillin skeleton group
  DG01458  Carbapenem

[Classification]
  Drug groups > Antibacterial > DG01710  beta-Lactam antibiotic > DG01713  Penicillin skeleton group > DG01458  Carbapenem
  Antimicrobials > Antibacterials > Cell wall biosynthesis inhibitor, beta-lactam > Carbapenem

[Comment]
  beta-Lactam, Carbapenem

[Cross-references]
  CAS: 222400-20-6
  PubChem: 96025705
  LigandBox: D09022
